MNXR191166: ATP:D-ribulose-5-phosphate 1-phosphotransferase

Reaction: D-ribulose 1,5-bisphosphate (MNXM1106709) + H(+) (MNXM1) + ADP (MNXM40333) = D-ribulose 5-phosphate (MNXM145) + ATP (MNXM3)
Mass and charge balanced.
Compounds:
- D-ribulose 1,5-bisphosphate (MNXM1106709; chebi:57870), C5H8O11P2, charge -4, SMILES O=C(COP(=O)([O-])[O-])[C@H](O)[C@H](O)COP(=O)([O-])[O-]
- H(+) (MNXM1; mnx:PROTON), H, charge 1, SMILES [H+]
- ADP (MNXM40333; chebi:456216), C10H12N5O10P2, charge -3, SMILES NC1=NC=NC2=C1N=CN2[C@@H]1O[C@H](COP(=O)([O-])OP(=O)([O-])[O-])[C@@H](O)[C@H]1O
- D-ribulose 5-phosphate (MNXM145; chebi:58121), C5H9O8P, charge -2, SMILES O=C(CO)[C@H](O)[C@H](O)COP(=O)([O-])[O-]
- ATP (MNXM3; chebi:30616), C10H12N5O13P3, charge -4, SMILES NC1=NC=NC2=C1N=CN2[C@@H]1O[C@H](COP(=O)([O-])OP(=O)([O-])OP(=O)([O-])[O-])[C@@H](O)[C@H]1O
EC numbers: 2.7.1.19 (phosphoribulokinase)

The same reaction in each source database:
- KEGG R01523 (ATP:D-ribulose-5-phosphate 1-phosphotransferase): ATP + D-Ribulose 5-phosphate <=> ADP + D-Ribulose 1,5-bisphosphate
- MetaCyc PHOSPHORIBULOKINASE-RXN: D-ribulose 5-phosphate + ATP <=> H+ + D-ribulose-1,5-bisphosphate + ADP
- Rhea 19365: D-ribulose 5-phosphate + ATP = D-ribulose 1,5-bisphosphate + ADP + H(+)
- SABIO-RK 1692: ATP + D-Ribulose 5-phosphate = ADP + D-Ribulose 1,5-bisphosphate
- ModelSEED rxn01111 (ATP:D-ribulose-5-phosphate 1-phosphotransferase; 5-phosphoribulose kinase; PKK; PRK; PRuK; Phosph or ibulokinase; R01523; phosphopentokinase; phosphoribulokinase; phosphoribulokinase (phosphorylating); ribulose phosphate kinase; ribulose-5-phosphate kinase): ATP + D-Ribulose5-phosphate = ADP + H+ + D-Ribulose 1,5-bisphosphate
- ModelSEED rxn28078 (PHOSPHORIBULOKINASE-RXN.d; 5-phosphoribulose kinase; ATP:D-ribulose-5-phosphate 1-phosphotransferase; PKK; PRK; PRuK; Phosph or ibulokinase; phosphopentokinase; phosphoribulokinase; phosphoribulokinase (phosphorylating); ribulose phosphate kinase; ribulose-5-phosphate kinase): ATP + D-Ribulose5-phosphate = ADP + H+ + D-Ribulose 1,5-bisphosphate
- ModelSEED rxn38263 (PHOSPHORIBULOKINASE-RXN.e; 5-phosphoribulose kinase; ATP:D-ribulose-5-phosphate 1-phosphotransferase; PKK; PRK; PRuK; Phosph or ibulokinase; phosphopentokinase; phosphoribulokinase; phosphoribulokinase (phosphorylating); ribulose phosphate kinase; ribulose-5-phosphate kinase): ATP + D-Ribulose5-phosphate = ADP + H+ + D-Ribulose 1,5-bisphosphate
